Binding of (ant)agonist to liver X receptor leads to Altered Liver X receptor activity
Key event relationship 3183, AOP-Wiki
Upstream event: Binding of (ant)agonist to liver X receptor
Downstream event: Altered Liver X receptor activity

Part of:
- Reduced oligodendrocyte differentiation during neurodevelopment leading to impaired learning and memory (AOP 525)